RHEA:11432: vitexin 2''-O-rhamnoside 7-O-methyltransferase

Enzyme classification: EC 2.1.1.153, vitexin 2''-O-rhamnoside 7-O-methyltransferase
Equation: vitexin 2''-O-beta-L-rhamnoside + S-adenosyl-L-methionine = 7-O-methylvitexin 2''-O-beta-L-rhamnoside + S-adenosyl-L-homocysteine + H(+)
Left side:
- vitexin 2''-O-beta-L-rhamnoside [vitexin 2''-O-β-L-rhamnoside(1−)]: CHEBI:78636; formula C27H29O14, charge -1; SMILES C[C@@H]1O[C@H](O[C@@H]2[C@@H](O)[C@H](O)[C@@H](CO)O[C@H]2c2c([O-])cc(O)c3c(=O)cc(-c4ccc(O)cc4)oc23)[C@H](O)[C@H](O)[C@H]1O
- S-adenosyl-L-methionine [S-adenosyl-L-methionine zwitterion]: CHEBI:59789; formula C15H23N6O5S, charge 1; SMILES C[S+](CC[C@H]([NH3+])C(=O)[O-])C[C@H]1O[C@@H](n2cnc3c(N)ncnc32)[C@H](O)[C@@H]1O
Right side:
- 7-O-methylvitexin 2''-O-beta-L-rhamnoside [7-O-methylvitexin 2''-O-β-L-rhamnoside(1−)]: CHEBI:78640; formula C28H31O14, charge -1; SMILES COc1cc([O-])c2c(=O)cc(-c3ccc(O)cc3)oc2c1[C@@H]1O[C@H](CO)[C@@H](O)[C@H](O)[C@H]1O[C@H]1O[C@@H](C)[C@H](O)[C@@H](O)[C@H]1O
- S-adenosyl-L-homocysteine [S-adenosyl-L-homocysteine zwitterion]: CHEBI:57856; formula C14H20N6O5S, charge 0; SMILES Nc1ncnc2c1ncn2[C@@H]1O[C@H](CSCC[C@H]([NH3+])C(=O)[O-])[C@@H](O)[C@H]1O
- H(+) [hydron]: CHEBI:15378; formula H, charge 1; SMILES [H+]
Reaction SMILES (left to right): C[C@@H]1O[C@H](O[C@@H]2[C@@H](O)[C@H](O)[C@@H](CO)O[C@H]2C2=C3OC(C4=CC=C(O)C=C4)=CC(=O)C3=C(O)C=C2[O-])[C@H](O)[C@H](O)[C@H]1O.C[S+](CC[C@H]([NH3+])C(=O)[O-])C[C@H]1O[C@@H](N2C=NC3=C2N=CN=C3N)[C@H](O)[C@@H]1O>>COC1=CC([O-])=C2C(=O)C=C(C3=CC=C(O)C=C3)OC2=C1[C@@H]1O[C@H](CO)[C@@H](O)[C@H](O)[C@H]1O[C@H]1O[C@@H](C)[C@H](O)[C@@H](O)[C@H]1O.NC1=NC=NC2=C1N=CN2[C@@H]1O[C@H](CSCC[C@H]([NH3+])C(=O)[O-])[C@@H](O)[C@H]1O.[H+]
Status: approved, chemically balanced.
Gene Ontology function: GO:0033801 vitexin 2''-O-rhamnoside 7-O-methyltransferase activity
Cross-references: MetaCyc RXN-4981; KEGG R06824

Literature: PMID:6705789
